Curated chemical-gene interactions, Comparative Toxicogenomics Database
Organism: Rattus norvegicus

The compound results in increased phosphorylation of protein:
- Creb1, Mapk1 (PMID 31195342)

The compound results in increased expression of protein:
- Bdnf (PMID 31195342)

The compound results in decreased activity of protein:
- Pde4a (PMID 31195342)

Interactions in context:
- U 0126 inhibits the reaction [the compound results in increased expression of BDNF protein] (PMID 31195342)
- U 0126 inhibits the reaction [the compound results in increased phosphorylation of CREB1 protein] (PMID 31195342)
- U 0126 inhibits the reaction [the compound results in increased phosphorylation of MAPK1 protein] (PMID 31195342)

Effects on cell and tissue processes:
- [the compound co-treated with Colforsin] affects ATP metabolic process, in Neuroglia, Cell Line, Tumor, Intracellular Space (PMID 31195342)
- [[the compound co-treated with Colforsin] affects ATP metabolic process] which results in increased abundance of Adenosine Triphosphate, in Neuroglia, Cell Line, Tumor, Intracellular Space (PMID 31195342)
- the compound results in increased cell population proliferation, in Neuroglia, Cell Line, Tumor (PMID 31195342)
- the compound inhibits the reaction [Doxorubicin results in decreased cellular metabolic process], in Myocytes, Cardiac, Cell Line (PMID 37217155)
- the compound results in increased cellular metabolic process, in Neuroglia, Cell Line, Tumor (PMID 31195342)

Compound: 3,3',4',5,6,7,8-heptamethoxyflavone (MeSH C059294)
